# IGF2BP2
Organism: Homo sapiens

Complexes listed under this subunit:
1. IGF2BP2 x4 [PDB; PDB:6rol]